Two well-known non-canonical Wnt signalling pathways, including Wnt/Ca2+ (right) and Wnt/PCP (left)
Canonical Wnt Signaling (Wnt/β-Catenin Pathway): A Potential Target for Cancer Prevention and Therapy. S Mahmoud A Najafi. Iran Biomed J. 2020 Sep;24(5):269-280. PMC7392137, F2

Two well-known non-canonical Wnt signalling pathways, including Wnt/Ca2+ (right) and Wnt/PCP (left). There are results supporting that both pathways are dependent on heterotrimeric G-protein signaling[20,21]. While LRP5/6 appears to work specifically for canonical Wnt signaling (), the co-receptors for non-canonical Wnt pathways belong to the family of RTKs (ROR1/2 and RYK). The Wnt/Ca2+pathway functions through the G-proteins that activate certain isoforms of the enzyme, PLC. Activation of PLC converts the phospholipid, PIP2, to DAG and IP3, which are two very important cellular second messengers. DAG is a direct activator of PKC, a multifunctional protein kinase in the cell, involved in the regulation of several cellular processes. IP3, on the other hand, interacts with its receptors on endoplasmic reticulum and leads to the intracellular release of calcium. Calcium is a co-factor for the activity of many important cellular proteins, including PKC, CamKII (Ca²/calmodulin-dependent protein kinase II), and Calcineurin. As a protein phosphatase, Calcineurin can activate some transcription factors, including NFAT and therefore take part in the regulation of transcription of some important cellular genes. The other non-canonical Wnt signaling indicated in the Figure is a critical pathway involved in determining PCP. Wnt/Frizzled-mediated activation of this pathway with the help of the co-receptors (ROR2/RYK) signals through Dvl and heterotrimeric G-proteins (not shown in the Figure) to activate small GTPases like RhoA and Rac1. Activation of these small GTPases at least has two biological outcomes, reorganization of cell cytoskeleton and transcriptional regulation of some very important cellular genes mediated by transcription factors like c-Jun and AP1, a heterodimer of c-Jun and c-Fos transcription factors. DAAM1, disheveled-associated activator of morphogenesis 1; JNK, c-Jun N-terminal kinase; ROCK, Rho-associated protein kinase; PCP, planar cell polarity; PLC, phospholipase C; DAG, diacyl glycerol; NFAT, nuclear factor of activated T-cells; PIP2, phosphatidylinositol 4, 5-bisphosphate; IP3, inositol 1,4,5-trisphosphate

Automatic matches of the figure's words to Homo sapiens gene names (unchecked): ROR2, RYK, ROR1, RAC1, DAAM1, JUN, RHOA
